iprodione
Rattus norvegicus, Comparative Toxicogenomics Database, MeSH C033148

Iprodione results in decreased expression of mRNA:
- Nr5a1, Ppargc1a, Sirt1, Tert (PMID 33586219)
- Hsd17b3 (PMID 34060014)

Iprodione results in decreased expression of protein:
- Fshb, Lhb (PMID 34060014)
- Bcl2 (PMID 33586219)

Iprodione results in increased expression of protein:
- Casp3 (PMID 33586219)
- Cldn11 (PMID 28576679)

Iprodione results in increased expression of mRNA:
- Stmn1 (PMID 28576679)

Interactions in context:
- iprodione binds to and results in increased activity of AHR protein (PMID 14636698)
- Chlorpyrifos promotes the reaction [iprodione results in decreased expression of BCL2 protein] (PMID 33586219, 34060014)
- iprodione promotes the reaction [Chlorpyrifos results in decreased expression of BCL2 protein] (PMID 33586219, 34060014)
- Chlorpyrifos promotes the reaction [iprodione results in increased expression of CASP3 protein] (PMID 33586219)
- iprodione promotes the reaction [Chlorpyrifos results in increased expression of CASP3 protein] (PMID 34060014)
- [carbendazim co-treated with iprodione] results in decreased expression of CLDN11 protein (PMID 28576679)
- Chlorpyrifos inhibits the reaction [iprodione results in decreased expression of FSHB protein] (PMID 34060014)
- iprodione inhibits the reaction [Chlorpyrifos results in decreased expression of FSHB protein] (PMID 34060014)
- iprodione promotes the reaction [Chlorpyrifos results in decreased expression of FSHB protein] (PMID 33586219)
- [carbendazim co-treated with iprodione] results in decreased expression of GJA1 protein (PMID 28576679)
- [Chlorpyrifos co-treated with iprodione] results in decreased expression of HSD17B3 mRNA (PMID 34060014)
- [iprodione co-treated with Chlorpyrifos] results in decreased expression of HSD17B3 mRNA (PMID 33586219)
- Chlorpyrifos inhibits the reaction [iprodione results in decreased expression of LHB protein] (PMID 34060014)
- iprodione inhibits the reaction [Chlorpyrifos results in decreased expression of LHB protein] (PMID 34060014)
- [iprodione co-treated with Chlorpyrifos] results in decreased expression of NR5A1 mRNA (PMID 34060014)
- iprodione promotes the reaction [Chlorpyrifos results in decreased expression of NR5A1 mRNA] (PMID 33586219)
- Chlorpyrifos promotes the reaction [iprodione results in decreased expression of PPARGC1A mRNA] (PMID 33586219, 34060014)
- iprodione promotes the reaction [Chlorpyrifos results in decreased expression of PPARGC1A mRNA] (PMID 33586219, 34060014)
- [iprodione co-treated with Chlorpyrifos] results in decreased expression of SIRT1 mRNA (PMID 33586219)
- iprodione promotes the reaction [Chlorpyrifos results in decreased expression of SIRT1 mRNA] (PMID 34060014)
- [Chlorpyrifos co-treated with iprodione] results in decreased expression of TERT mRNA (PMID 34060014)
- [iprodione co-treated with Chlorpyrifos] results in decreased expression of TERT mRNA (PMID 33586219)

Effects on cell and tissue processes:
- [iprodione co-treated with Chlorpyrifos] results in increased apoptotic chromosome condensation, in Seminal Vesicles (PMID 33586219)
- iprodione results in increased apoptotic chromosome condensation, in Seminal Vesicles (PMID 33586219)
- Chlorpyrifos promotes the reaction [[iprodione results in increased detection of oxidative stress] which results in decreased abundance of Glutathione], in Testis (PMID 34060014)
- Chlorpyrifos promotes the reaction [[iprodione results in increased detection of oxidative stress] which results in increased abundance of Malondialdehyde], in Testis (PMID 34060014)
- iprodione promotes the reaction [[Chlorpyrifos results in increased detection of oxidative stress] which results in decreased abundance of Glutathione], in Testis (PMID 34060014)
- iprodione promotes the reaction [[Chlorpyrifos results in increased detection of oxidative stress] which results in increased abundance of Malondialdehyde], in Testis (PMID 34060014)
- iprodione results in increased detection of oxidative stress, in Testis (PMID 34060014)
- [iprodione results in increased detection of oxidative stress] which results in decreased abundance of Glutathione, in Testis (PMID 34060014)
- [iprodione results in increased detection of oxidative stress] which results in increased abundance of Malondialdehyde, in Testis (PMID 34060014)
- iprodione promotes the reaction [[Chlorpyrifos affects glutathione metabolic process] which results in decreased abundance of Glutathione], in Testis (PMID 33586219)
- [iprodione co-treated with Chlorpyrifos] results in increased inflammatory response, in Epididymis (PMID 33586219)
- [iprodione co-treated with Chlorpyrifos] results in increased inflammatory response, in Prostate (PMID 33586219)
- [iprodione co-treated with Chlorpyrifos] results in increased inflammatory response, in Seminal Vesicles (PMID 33586219)
- iprodione results in increased inflammatory response, in Seminal Vesicles (PMID 33586219)
- [Chlorpyrifos co-treated with iprodione] results in increased leukocyte migration involved in inflammatory response, in Seminal Vesicles (PMID 34060014)
- [Chlorpyrifos co-treated with iprodione] results in increased leukocyte migration involved in inflammatory response, in Epididymis (PMID 34060014)
- iprodione results in increased leukocyte migration involved in inflammatory response, in Seminal Vesicles (PMID 34060014)
- Chlorpyrifos promotes the reaction [[iprodione affects lipid catabolic process] which results in increased abundance of Malondialdehyde], in Testis (PMID 33586219)
- iprodione affects lipid catabolic process, in Testis (PMID 33586219)
- [iprodione affects lipid catabolic process] which results in increased abundance of Malondialdehyde, in Testis (PMID 33586219)
- iprodione promotes the reaction [[Chlorpyrifos affects lipid catabolic process] which results in increased abundance of Malondialdehyde], in Testis (PMID 33586219)
- [Chlorpyrifos co-treated with iprodione] affects male mating behavior (PMID 34060014)
- iprodione affects male mating behavior (PMID 34060014)
- [carbendazim co-treated with iprodione] results in increased negative regulation of male germ cell proliferation, in Seminiferous Tubules, Epithelium, Germ Cells (PMID 28576679)
- iprodione results in increased negative regulation of male germ cell proliferation, in Seminiferous Tubules, Epithelium, Germ Cells (PMID 28576679)
- [carbendazim co-treated with iprodione] results in decreased primary spermatocyte growth, in Seminiferous Tubules, Epithelium, Spermatocytes (PMID 28576679)
- iprodione results in decreased primary spermatocyte growth, in Seminiferous Tubules, Epithelium, Spermatocytes (PMID 28576679)
- iprodione results in increased Sertoli cell proliferation, in Seminiferous Tubules, Epithelium, Sertoli Cells (PMID 28576679)
- [carbendazim co-treated with iprodione] results in decreased spermatid development, in Seminiferous Tubules, Epithelium, Spermatids (PMID 28576679)
- iprodione results in decreased spermatid development, in Seminiferous Tubules, Epithelium, Spermatids (PMID 28576679)
- [carbendazim co-treated with iprodione] results in decreased spermatocyte division, in Seminiferous Tubules, Epithelium, Spermatocytes (PMID 28576679)
- iprodione results in decreased spermatocyte division, in Seminiferous Tubules, Epithelium, Spermatocytes (PMID 28576679)
- [carbendazim co-treated with iprodione] results in decreased spermatogonial cell division, in Seminiferous Tubules, Epithelium, Spermatogonia (PMID 28576679)
- iprodione results in decreased spermatogonial cell division, in Seminiferous Tubules, Epithelium, Spermatogonia (PMID 28576679)
- iprodione affects sperm motility, in Epididymis (PMID 34060014)
- [iprodione co-treated with Chlorpyrifos] affects sperm motility, in Epididymis (PMID 34060014)
- [iprodione co-treated with Chlorpyrifos] results in decreased sperm motility, in Spermatozoa (PMID 33586219)
- iprodione results in decreased sperm motility, in Spermatozoa (PMID 33586219)
- iprodione affects testosterone biosynthetic process, in Serum (PMID 34060014)
- [iprodione affects testosterone biosynthetic process] which results in decreased abundance of Testosterone, in Serum (PMID 34060014)
- [iprodione co-treated with Chlorpyrifos] affects testosterone biosynthetic process, in Serum (PMID 34060014)
- [[iprodione co-treated with Chlorpyrifos] affects testosterone biosynthetic process] which results in decreased abundance of Testosterone, in Serum (PMID 34060014)
